# 2-C-methyl-D-erythritol 4-phosphate cytidylyltransferase (gene ISPD, UniProt Q4JXJ7, HMDBP12196); also called 4-diphosphocytidyl-2C-methyl-D-erythritol synthase, MEP cytidylyltransferase, MCT

Organism: Corynebacterium jeikeium K411
EC: 2.7.7.60
Specific function: Catalyzes the formation of 4-diphosphocytidyl-2-C-methyl-D-erythritol from CTP and 2-C-methyl-D-erythritol 4-phosphate (MEP).
Domains: IspD (PF01128)

## Pathways
Biosynthesis of secondary metabolites (map01110); isopentenyl diphosphate biosynthesis via DXP pathway; Terpenoid backbone biosynthesis (map00900)

## Associated metabolites
2-C-Methyl-D-erythritol

## Gene Ontology
Biological process: terpenoid biosynthetic process; isopentenyl diphosphate biosynthetic process, methylerythritol 4-phosphate pathway
Molecular function: 2-C-methyl-D-erythritol 4-phosphate cytidylyltransferase activity

## References
PMID 15968079